Enzyme: Transferred to 1.7.2.8
EC 1.7.99.8
Class: Oxidoreductases > Acting on other nitrogenous compounds as donors > With unknown physiological acceptors

## Comment
Transferred entry: hydrazine oxidoreductase. Now classified as EC 1.7.2.8, hydrazine dehydrogenase.

## History
EC 1.7.99.8 created 2003, modified 2010, deleted 2016
